GTF2F1: innate immunity interactions
Curated in InnateDB. Organism: Homo sapiens.

GTF2F1 physically interacts with IRF1 (physical interaction). chromatin immunoprecipitation assays, epithelial cell, cervical cancer cell line, PMID 15893730; cross-linking study, PMID 15893730
Ubiquitination reaction involving GTF2F1 and UBB (ubiquitination reaction). ubiquitinase assay, T cell, T-lymphocyte cell line, PMID 24816145